Organism: Homo sapiens
Source: iTALK, subclass

Members (38):
BTLA, CD24, CD247, CD27, CD274, CD28, CD40, CD40LG, CD70, CD79A, CD80, CD86, CTLA4, HAVCR2, ICOS, ICOSLG, ITGAM, ITGB2, LGALS9, LTBR, NCR3, NCR3LG1, PDCD1, PDCD1LG2, SIGLEC10, TMIGD2, TNFRSF14, TNFRSF18, TNFRSF4, TNFRSF6B, TNFRSF9, TNFSF14, TNFSF18, TNFSF4, TNFSF9, TRAF2, TRAF3, VTCN1

Category: checkpoint